Ortholog: interferon lambda 2/3
KEGG ortholog K22669
Symbol: IFNL2_3, IL28

[Pathways]
Cytokine-cytokine receptor interaction (map04060)
JAK-STAT signaling pathway (map04630)

[Diseases]
Hepatitis C (H00413)

[Functional classification]
KEGG Orthology (KO) > Brite Hierarchies > Protein families: signaling and cellular processes > Cytokines and neuropeptides
Cytokines and neuropeptides > Cytokines > Interferons

[Genes in model organisms]
Homo sapiens (human): IFNL2, IFNL3
Mus musculus (house mouse): Ifnl2, Ifnl3
Rattus norvegicus (rat): Ifnl1, Ifnl3

[Cross-references]
GO: 0032003

[References]
Sheppard P et al. IL-28, IL-29 and their class II cytokine receptor IL-28R. Nat Immunol 4:63-8 (2003) doi:10.1038/ni873
